EC 5.3.1.5: xylose isomerase (BRENDA) (part 2 of 5)
Reaction: D-xylopyranose = D-xylulose

Lee, C.; Bagdasarian, M.; Meng, M.; Zeikus, J.G. Catalytic mechanism of xylose (glucose) isomerase from Clostridium thermosulfurogenes. Characterization of the structural gene and function of active site histidine (1990), J. Biol. Chem., 265, 19082-19090.
Organisms: Thermoanaerobacterium thermosulfurigenes
Substrates and products: D-Glucose -> D-Fructose; D-Xylose -> D-Xylulose
KM: 130 mM for D-glucose (D-glucose, mutant enzyme His71Phe); 138 mM for D-glucose (mutant enzyme His101Gln); 142 mM for D-glucose (glucose, wild-type enzyme); 152 mM for D-glucose (mutant enzyme His152Phe); 168 mM for D-glucose (mutant enzyme His101Asn); 198 mM for D-glucose (mutant enzyme His101Asp); 252 mM for D-glucose (mutant enzyme His101Glu)
Variants: H101F (substitution of His101 by Phe completely abolishes enzyme activity. When His101 is changed to Glu, Gln, Asn, or Asp, approximately 10-16% of wild-type enzyme activity is retained by the mutant enzymes. The His101Gln mutant enzyme is resistant to diethyldicarbonate inhibition which completely inactivates the wild-type enzyme)
Cloning: expression in Escherichia coli, sequence homology with enzymes from other sources

Jenkins, J.; Janin, J.; Rey, F.; Chiadmi, M.; van Tilbeurgh, H.; Lasters, I.; de Maeyer, M.; van Belle, D.; Wodak, S.J.; Lauwereys, M.; Stanssens, P.; Mrabet, N.T.; Snauwaert, J.; Matthyssens, G.; Lambeir, A.M. Protein engineering of xylose (glucose) isomerase from Actinoplanes missouriensis. 1. Crystallography and site-directed mutagenesis of metal binding sites (1992), Biochemistry, 31, 5449-5458.
Organisms: Actinoplanes missouriensis
Substrates and products: D-Glucose -> D-Fructose; D-Xylose -> D-Xylulose
Metals and ions: Co2+; Mg2+ (Mg2+, Mn2+ or Co2+ required for maximal activity); Mn2+ (Mg2+, Mn2+ or Co2+ required for maximal activity); two metal sites: metal site 1 is four-coordinated and tetrahedral in the absence of substrate and is six-coordinated and octahedral in its presence, the O2 and O4 atoms of the linear inhibitors and substrate bind to the metal 1. Metal site 2 is octahedral in all cases, its position changes by 0.7 A when it binds O1 of the substrate and by more than 1 A when it also binds O2
KM: 4.8 mM for D-xylose (wild-type enzyme); 16 mM for D-xylose (D-xylose, mutant H220Q); 48 mM for D-xylose (mutant D257E); 49 mM for D-xylose (mutant D257N); 50 mM for D-fructose (D-xylose, mutant E181Q); 66 mM for D-xylose (mutant D255N); 73 mM for D-xylose (mutant E181D); 290 mM for D-glucose (wild-type enzyme); 300 mM for D-glucose (mutant D257N); 400 mM for D-glucose (D-glucose, mutant H220Q); 500 mM for D-glucose (mutant H220N); 2400 mM for D-glucose (mutant E181D); 5800 mM for D-glucose (mutant D257E)
kcat: 0.05 s-1 for D-xylose (mutant H220N); 0.08 s-1 for D-xylose (mutant E217S); 0.1 s-1 for D-xylose (mutant E181Q); 0.2 s-1 for D-glucose (mutant H220N); 0.5 s-1 for D-xylose (mutant D255N); 0.6 s-1 for D-xylose (mutant H220Q); 0.7 s-1 for D-glucose (mutant H220Q); 0.9 s-1 for D-xylose (mutant D257N); 1.5 s-1 for D-xylose (mutant E181D); 3.4 s-1 for D-xylose (mutant D257E); 5 s-1 for D-glucose (mutant D257N); 9.3 s-1 for D-glucose (mutant E181D); 17.3 s-1 for D-xylose (wild-type enzyme); 17.7 s-1 for D-glucose (mutant D257E); 24.9 s-1 for D-glucose (wild-type enzyme)
Crystal structure: structure of a number of binary and ternary complexes involving wild-type and mutant enzymes, the divalent cations Mg2+, Co2+, or Mn2+ and either the substrate xylose or substrate analogs
Cloning: wild-type and mutant enzymes, overexpression in Escherichia coli

Van Tillbeurgh, H.; Jenkins, J.; Chiadmi, M.; Janin, J.; Wodak, S.J.; Mrabet, N.T.; Lambeir, A.M. Protein engineering of xylose (glucose) isomerase from Actinoplanes missouriensis. 3. Changing metal specificity and the pH profile by site-directed mutagenesis (1992), Biochemistry, 31, 5467-5471.
Organisms: Actinoplanes missouriensis
Substrates and products: D-Xylose -> D-Xylulose
Metals and ions: Co2+ (Mg2+, Mn2+ or Co2+ required for maximal activity); Mg2+; Mn2+
KM: Km-values for wild-type enzyme and mutants E186D and E186Q, activated by Mg2+, Mn2+ or Co2+
kcat: turnover numbers for wild-type enzyme and mutant enzymes E186D and E186Q, activated by Mg2+, Mn2+ or Co2+
Variants: E186D (mutant enzymes E186D and E186Q are active, and their metal specificity is different from that of the wild type. The E186 enzyme is most active with Mn2+ and has a drastically shifted pH optimum); E186Q (mutant enzymes E186D and E186Q are active, and their metal specificity is different from that of the wild type. The E186 enzyme is most active with Mn2+ and has a drastically shifted pH optimum)
pH optimum: 6.25 (mutant E186Q, xylose isomerization, activated by Mn2+ or Mg2+); 7.3 (wild-type enzyme, xylose isomerization, activated by Mg2+); 7.9 (wild-type enzyme, xylose isomerization, activated by Mg2+)

Allen, K.N.; Lavie, A.; Petsko, G.A.; Ringe, D. Design, synthesis, and characterization of a potent xylose isomerase inhibitor, D-threonohydroxamic acid, and high-resolution X-ray crystallographic structure of the enzyme-inhibitor complex (1995), Biochemistry, 34, 3742-3749.
Organisms: Streptomyces olivochromogenes
Substrates and products: D-Xylose -> D-Xylulose
Inhibitors (-): D-Threonohydroxamic acid (slow-binding competitive inhibitor with glucose as substrate)
Crystal structure: D-threonohydroxamic acid soaked into the crystal, crystallographic structure at 1.6 A resolution

Collyer, C.A.; Goldberg, J.D.; Viehmann, H.; Blow, D.M.; Ramsden, N.G.; Fleet, G.W.J.; Montgomery, F.J.; Grice, P. Anomeric specificity of D-xylose isomerase (1992), Biochemistry, 31, 12211-12218.
Organisms: Arthrobacter sp.
Substrates and products: D-Xylose -> D-Xylulose
Inhibitors (-): Dideoxyimino-D-glucitol
Crystal structure: crystal structure of complexes of D-xylose isomerase with deoxysugars

Bhosale, S.H.; Rao, M.B.; Deshpande, V.V. Molecular industrial aspects of glucose isomerase (1996), Microbiol. Rev., 60, 280-300.
Organisms: Actinomyces olivocinereus, Actinoplanes missouriensis, Actinoplanes sp., Aerobacter levanicum, Aeromonas hydrophila, Arthrobacter sp., Bacillus licheniformis, Brevibacterium helvolum, Brevibacterium pentosoaminoacidicum, Citrobacter freundii, Citrobacter intermedius, Corynebacterium sp., Desemzia incerta, Enterobacter cloacae, Escherichia coli, Gordonia rubripertincta, Klebsiella aerogenes, Lactiplantibacillus pentosus, Lactiplantibacillus plantarum, Lactobacillus gayonii, Lactobacillus lycopersici, Lactobacillus mannitopoeus, Lentilactobacillus buchneri, Leuconostoc mesenteroides, Limosilactobacillus fermentum, Microbacterium arborescens, Microbispora rosea, Micromonospora coerulea, Mycobacterium sp., Nocardia asteroides, Nocardiopsis dassonvillei, Paracolobacterium aerogenoides, Priestia megaterium, Pseudonocardia sp., Sarcina sp., Sphingomonas paucimobilis, Streptococcus venuceus, Streptomyces achromogenes, Streptomyces bikiniensis, Streptomyces bobili, Streptomyces californicus, Streptomyces echinatus, Streptomyces flaveus, Streptomyces flavovirens, Streptomyces fradiae, Streptomyces glaucescens, Streptomyces griseofuscus, Streptomyces griseolus, Streptomyces griseus, Streptomyces matensis, Streptomyces nivens, Streptomyces olivaceus, Streptomyces olivochromogenes, Streptomyces phaeochromogenes, Streptomyces platensis, Streptomyces roseochromogenus, Streptomyces rubiginosus, Streptomyces venezuelae, Streptomyces virginiae, Streptomyces wedmorensis, Streptosporangium album, Streptosporangium vulgare, Thermoanaerobacter thermohydrosulfuricus, Thermoanaerobacterium thermosulfurigenes, Thermopolyspora sp., Thermus thermophilus, Weizmannia coagulans, Xanthomonas sp., Zymomonas mobilis
Substrates and products: D-Xylose -> D-Xylulose [Lactiplantibacillus plantarum, Thermus thermophilus, Escherichia coli, Enterobacter cloacae, Priestia megaterium, Klebsiella aerogenes, Corynebacterium sp., Leuconostoc mesenteroides, Weizmannia coagulans, Bacillus licheniformis, Arthrobacter sp., Mycobacterium sp., Limosilactobacillus fermentum, Aeromonas hydrophila, Streptomyces griseus, Lactobacillus gayonii, Streptomyces olivochromogenes, Streptomyces rubiginosus, Actinoplanes missouriensis, Thermoanaerobacterium thermosulfurigenes, Actinomyces olivocinereus, Streptomyces phaeochromogenes, Streptomyces olivaceus, Aerobacter levanicum, Desemzia incerta, Brevibacterium pentosoaminoacidicum, Brevibacterium helvolum, Citrobacter freundii, Citrobacter intermedius, Microbacterium arborescens, Sphingomonas paucimobilis, Lentilactobacillus buchneri, Lactobacillus mannitopoeus, Lactobacillus lycopersici, Lactiplantibacillus pentosus, Microbispora rosea, Streptomyces flaveus, Micromonospora coerulea, Nocardia asteroides, Gordonia rubripertincta, Nocardiopsis dassonvillei, Paracolobacterium aerogenoides, Pseudonocardia sp., Sarcina sp., Streptomyces bobili, Streptomyces flavovirens, Streptomyces echinatus, Streptomyces achromogenes, Streptomyces fradiae, Streptomyces roseochromogenus, Streptomyces californicus, Streptococcus venuceus, Streptomyces virginiae, Streptomyces venezuelae, Streptomyces wedmorensis, Streptomyces griseolus, Streptomyces glaucescens, Streptomyces bikiniensis, Streptomyces nivens, Streptomyces matensis, Streptomyces platensis, Streptosporangium album, Streptosporangium vulgare, Thermopolyspora sp., Xanthomonas sp., Zymomonas mobilis, Streptomyces griseofuscus, Thermoanaerobacter thermohydrosulfuricus, Actinoplanes sp.]
Variants: E253K (substitution of Arg for Lys at position 253 at the dimer-dimer interface increases the half-life of the enzyme by 30%. The largest stability gain is achieved in a triple mutant G70S/A73S/G74T) [Actinoplanes missouriensis]; H101F [Thermoanaerobacterium thermosulfurigenes]; H101F (substitution of His101 by Phe abolishes the enzyme activity, whereas substitution of other His residues has no effect) [Actinoplanes missouriensis]; H101X (selective substitution of His101 or His271 shows that they are essential components of the active site) [Escherichia coli]; H271X (selective substitution of His101 or His271 shows that they are essential components of the active site) [Escherichia coli]; W139A (replacement of W139 with F, M, or A results in increased catalytic efficience proportional to the decrease in hydrophobicity of the side chain of the substituted amino acid) [Thermoanaerobacterium thermosulfurigenes]; W139F (replacement of W139 with F, M, or A results in increased catalytic efficience proportional to the decrease in hydrophobicity of the side chain of the substituted amino acid) [Thermoanaerobacterium thermosulfurigenes]; W139F (the W139F substitution reduces the Km and increases the turnover number of the mutant towards glucose, while the reverse effect towards xylose is observed) [Thermoanaerobacterium thermosulfurigenes]; W139F/V186S (double mutants, W139F/V186T and W139F/V186S have 5fold and 2fold higher catalytic efficiency, respectively, than does the wild-type) [Thermoanaerobacterium thermosulfurigenes]; W139F/V186T (double mutants, W139F/V186T and W139F/V186S have 5fold and 2fold higher catalytic efficiency, respectively, than does the wild-type) [Thermoanaerobacterium thermosulfurigenes]; W139M (replacement of W139 with F, M, or A results in increased catalytic efficience proportional to the decrease in hydrophobicity of the side chain of the substituted amino acid) [Thermoanaerobacterium thermosulfurigenes]; Z180L (one of the metal-binding sites, M-1, is removed by substitution of Glu-180 by Lys. Glu-180 is essential for isomerization but not for ring opening) [Streptomyces olivochromogenes]
Cloning: expression in Escherichia coli [Thermus thermophilus, Bacillus licheniformis, Actinoplanes missouriensis, Streptomyces griseofuscus, Thermoanaerobacter thermohydrosulfuricus, Actinoplanes sp.]; expression in Escherichia coli or Bacillus subtilis [Thermoanaerobacterium thermosulfurigenes]
Application: synthesis (commercial importance in the production of high-fructose corn syrup, potential application in the production of ethanol from hemicelluloses) [Bacillus licheniformis, Streptomyces olivochromogenes, Actinoplanes missouriensis, Streptomyces wedmorensis]
Names used: Maxazyme (Gist Brocades and Anheuser-Busch Inc.) [Actinoplanes missouriensis]; Optisweet (Miles Kali-Chemie) [Streptomyces rubiginosus]; Spezyme (Finnsugar) [Streptomyces rubiginosus]; Sweetzyme (Novo-Nordisk) [Weizmannia coagulans]

Siddiqui, K.S.; Loviny-Anderton, T.; Rangarajan, M.; Hartley, B.S. Arthrobacter D-xylose isomerase: chemical modification of carboxy groups and protein engineering of pH optimum (1993), Biochem. J., 296, 685-691.
Organisms: Arthrobacter sp.
Substrates and products: D-Xylose -> D-Xylulose
Variants: D189L (the Glu140Lys and Asp189Lys mutant proteins are synthesized in the Escherichia coli host, but are incapable of folding correctly. Mutant Trp136Glu does not show any enzyme activity); E140L (the Glu140Lys and Asp189Lys mutant proteins are synthesized in the Escherichia coli host, but are incapable of folding correctly. Mutant Trp136Glu does not show any enzyme activity)
Stability: glycinamidylated enzyme is less stable than the native enzyme in 8 M urea or on heating

Varsani, L.; Cui, T.; Rangarajan, M.; Hartley, B.S.; Goldberg, J.; Collyer, C.; Blow, D.M. Arthrobacter D-xylose isomerase: protein-engineered subunit interfaces (1993), Biochem. J., 291, 575-583.
Organisms: Arthrobacter sp.
Substrates and products: D-Xylose -> D-Xylulose
Variants: Y253C (a Tyr253 mutant in which a disulfide bridge is introduced at the A-B subunit interface shows reduced thermostability, that is identical in both oxidized and reduced forms and also reduced stability in urea. X-ray-crystallographic analysis of the Mn2+-xylitol form of oxidized Y253C shows a changed conformation of Glu185 and also alternative conformations for Asp254, which is a ligand to the site 2 metal ion. With fructose, Mg2+-Y253C has a similar Km to that of the wild-type, and its maximal velocity is also similar below pH 6.4, but declines thereafter. In presence of Co2+, Y253C has lower activity than wild-type at all pH values, but its activity also declines at alkaline pH)
Crystal structure: wild-type and mutant enzymes
Cloning: wild-type and mutant enzymes, expression in Escherichia coli

Lloyd, L.F.; Gallay, O.S.; Akins, J.; Zeikus, J.G. Crystallization and preliminary X-ray diffraction studies of xylose isomerase from Thermoanaerobium thermosulfurigenes strain 4B (1994), J. Mol. Biol., 240, 504-506.
Organisms: Thermoanaerobacterium thermosulfurigenes
Substrates and products: D-Xylose -> D-Xylulose

Lavie, A.; Allen, K.N.; Petsko, G.A.; Ringe, D. X-ray crystallographic structures of D-xylose isomerase-substrate complexes position the substrate and provide evidence for metal movement during catalysis (1994), Biochemistry, 33, 5469-5480.
Organisms: Streptomyces olivochromogenes
Substrates and products: D-Xylose -> D-Xylulose
Crystal structure: X-ray crystallographic structure of the metal-activated enzyme with the substrates D-glucose, 3-O-methyl-D-glucose and in the absence of substrate at 1.96 A, 2.19 A, and 1.81 A

Henrick, K.; Collyer, C.A.; Blow, D.M. Structures of D-xylose isomerase from Arthrobacter strain B3728 containing the inhibitor xylitol and D-sorbitol at 2.5 A and 2.3 A resolution, respectively (1989), J. Mol. Biol., 208, 129-157.
Organisms: Arthrobacter sp.
Substrates and products: D-Xylose -> D-Xylulose
Inhibitors (-): D-sorbitol; D-xylitol
Crystal structure: structures of the enzyme containing the inhibitors xylitol and D-sorbitol at 2.5 A and 2.3 A resolution respectively

Lehmacher, A.; Bisswanger, H. Comparative kinetics of D-xylose and D-glucose isomerase activities of the D-xylose isomerase from Thermus aquaticus HB8 (1990), Biol. Chem. Hoppe-Seyler, 371, 527-536.
Organisms: Thermus aquaticus, Thermus aquaticus HB8
Substrates and products: D-Arabinose -> ? [Thermus aquaticus, Thermus aquaticus HB8]; D-Glucose -> D-Fructose (with low efficiency) [Thermus aquaticus, Thermus aquaticus HB8]; D-Ribose -> ? [Thermus aquaticus, Thermus aquaticus HB8]; D-Xylose -> D-Xylulose [Thermus aquaticus, Thermus aquaticus HB8]
Metals and ions: Co2+ (most effective activator of D-glucose isomerization) [Thermus aquaticus]; Mg2+ (activates D-glucose isomerization, D-xylose isomerization and D-ribose isomerization) [Thermus aquaticus]; Mn2+ (most effectively activates D-xylose isomerization) [Thermus aquaticus]; Zn2+ (activates D-xylose isomerization) [Thermus aquaticus]
Inhibitors (-): 2-O-Methyl-D-xylose [Thermus aquaticus]; Ca2+ (weak inhibition) [Thermus aquaticus]; Cu2+ (strong inhibition) [Thermus aquaticus]; D-Lyxose [Thermus aquaticus]; D-xylitol [Thermus aquaticus]; Fe2+ (weak inhibition) [Thermus aquaticus]; Hg2+ (no influence on activity) [Thermus aquaticus]; Ni2+ (weak inhibition) [Thermus aquaticus]
KM: 8 mM for D-xylulose [Thermus aquaticus]; 15 mM for D-xylose [Thermus aquaticus]; 93 mM for D-xylose (D-glucose) [Thermus aquaticus]; 145 mM for D-ribose [Thermus aquaticus]; 151 mM for D-arabinose [Thermus aquaticus]
kcat: 2.8 s-1 for D-xylose (D-ribose) [Thermus aquaticus]; 3 s-1 for D-arabinose [Thermus aquaticus]; 3.23 s-1 for D-glucose [Thermus aquaticus]; 7.7 s-1 for D-xylulose [Thermus aquaticus]; 8.6 s-1 for D-xylose [Thermus aquaticus]

Smith, C.A.; Rangarajan, M.; Hartley, B.S. D-Xylose (D-glucose) isomerase from Arthrobacter strain N.R.R.L. B3728 (1991), Biochem. J., 277, 255-261.
Organisms: Arthrobacter sp.
Substrates and products: D-Glucose -> D-Fructose; D-Lyxose -> ?; D-Ribose -> ?; D-Xylose -> D-Xylulose; L-Arabinose -> ? (poor substrate)
Metals and ions: Co2+ (less effective than Mg2+ in D-xylose isomerization); Mg2+ (most effective in activation of D-xylose isomerization); Mn2+ (less effective than Mg2+ in activation of D-xylose isomerization)
Inhibitors (-): Ca2+ (strict competitive against Mg2+); D-sorbitol (mixed-type inhibition); D-xylitol (competitive)
KM: 3.3 mM for D-xylose (D-xylose, 30°C); 86 mM for D-glucose (D-lyxose, 30°C); 170 mM for D-fructose (30°C); 190 mM for D-ribose (30°C); 210 mM for D-glucose (60°C); 225 mM for D-glucose (30°C); 250 mM for D-glucose (D-fructose, 60°C); 280 mM for L-arabinose (30°C)
kcat: 0.0617 s-1 for D-Lyxose (30°C); 0.515 s-1 for D-ribose (30°C); 1.31 s-1 for L-arabinose (30°C); 1.67 s-1 for D-fructose (30°C); 2.32 s-1 for D-glucose (30°C); 8.88 s-1 for D-xylose (30°C); 19.9 s-1 for D-glucose (60°C); 20.5 s-1 for D-fructose (60°C)
Specific activity: 12.5 µmol/min/mg
Subunits: tetramer (4 * 47000, SDS-PAGE)
Molecular weight: 47000 Da (4 * 47000, SDS-PAGE)
pH optimum: 8-8.5 (D-fructose)
pH range: 5.5-9.5 (pH 5.5: about 40% of maximal activity, pH 9.5: about 80% of maximal activity, D-fructose isomerization)

Kitada, M.; Dobashi, Y.; Horikoshi, K. Enzymatic properties of D-xylose isomerase from a thermophilic alkalophile, Bacillus TX-3 (1989), Agric. Biol. Chem., 53, 1461-1468.
Organisms: Bacillus sp. (in: Bacteria), Bacillus sp. (in: Bacteria) TX-3
Protein: TX-3 [Bacillus sp. (in: Bacteria), Bacillus sp. (in: Bacteria) TX-3]
Substrates and products: D-Glucose <=> D-Fructose [Bacillus sp. (in: Bacteria), Bacillus sp. (in: Bacteria) TX-3]; D-Xylose -> D-Xylulose [Bacillus sp. (in: Bacteria), Bacillus sp. (in: Bacteria) TX-3]
KM: 10 mM for D-xylose [Bacillus sp. (in: Bacteria)]; 29 mM for D-glucose [Bacillus sp. (in: Bacteria)]
Specific activity: 11.69 µmol/min/mg [Bacillus sp. (in: Bacteria)]
Subunits: trimer (3 * 45000, SDS-PAGE) [Bacillus sp. (in: Bacteria)]
Molecular weight: 45000 Da (3 * 45000, SDS-PAGE) [Bacillus sp. (in: Bacteria)]; 138000-140000 Da (gel filtration, ultracentrifugal analysis) [Bacillus sp. (in: Bacteria)]
pH optimum: 7.9 [Bacillus sp. (in: Bacteria)]
Temperature optimum: 80-85 °C [Bacillus sp. (in: Bacteria)]
pH stability: 7-9 [Bacillus sp. (in: Bacteria)]
Thermal stability: 80 °C (at least 10 min stable) [Bacillus sp. (in: Bacteria)]

Chang, C.; Song, H.K.; Park, B.C.; Lee, D.S.; Suh, S.W. A thermostable xylose isomerase from Thermus caldophilus: biochemical characterization, crystallization and preliminary X-ray analysis (1999), Acta Crystallogr. Sect. D, 55, 294-296.
Organisms: Thermus caldophilus
Natural substrates and products: D-Xylose <=> D-Xylulose (first step of xylose metabolism)
Substrates and products: D-Xylose <=> D-Xylulose
Metals and ions: Co2+; Mn2+
Inhibitors (-): Ca2+; Cu2+; EDTA; Fe2+; Ni2+; Zn2+
Temperature optimum: 90 °C
Crystal structure: ammonium sulfate as precipitant, orthorhombic space group P212121 with a: 84.35 A, b: 123.6 A, c: 140.24 A
Cloning: expression in Escherichia coli
Names used: XI; xylose isomerase

Zhu, X.; Teng, M.; Niu, L.; Xu, C.; Wang, Y. Structure of xylose isomerase from Streptomyces diastaticus no. 7 strain M1033 at 1.85 A resolution (2000), Acta Crystallogr. Sect. D, 56, 129-136.
Organisms: Streptomyces diastaticus No. 7, Streptomyces diastaticus No. 7 M1033
Natural substrates and products: D-Xylose <=> D-Xylulose [Streptomyces diastaticus No. 7, Streptomyces diastaticus No. 7 M1033]
Metals and ions: Co2+ (rather than Mg2+) [Streptomyces diastaticus No. 7]
Subunits: homotetramer (alpha4, crystallization studies) [Streptomyces diastaticus No. 7]
Crystal structure: sitting drop vapour diffusion method at room temperature, space group 21212 with a: 87.976 A, b: 98.836 and c: 93.927 A [Streptomyces diastaticus No. 7]
Names used: SDXyI [Streptomyces diastaticus No. 7]

Pawar, S.A.; Deshpande, V.V. Characterization of acid-induced unfolding intermediates of glucose/xylose isomerase (2000), Eur. J. Biochem., 267, 6331-6338.
Organisms: Streptomyces sp., Streptomyces sp. NCIM 2730
Protein: NCIM 2730 [Streptomyces sp., Streptomyces sp. NCIM 2730]
Substrates and products: D-Xylose <=> D-Xylulose [Streptomyces sp., Streptomyces sp. NCIM 2730]
Names used: glucose/xylose isomerase [Streptomyces sp.]; GXI [Streptomyces sp.]

Lonn, A.; Gardonyi, M.; van Zyl, W.; Hahn-Hagerdal, B.; Otero, R.C. Cold adaptation of xylose isomerase from Thermus thermophilus through random PCR mutagenesis. Gene cloning and protein characterization (2002), Eur. J. Biochem., 269, 157-163.
Organisms: Thermus thermophilus
Substrates and products: D-Glucose <=> D-Fructose; D-Xylose <=> D-Xylulose
Metals and ions: Co2+; Mg2+; Mn2+
Inhibitors (-): xylitol
Ki: 4.6 mM for xylitol (60°C, pH 7, wild-type); 33.2 mM for xylitol (60°C, pH 7, mutant E372G/V379A); 68.7 mM for xylitol (60°C, pH 7, mutant E372G); 1174 mM for xylitol (60°C, pH 7, mutant E372G/F163L)
KM: 3.44 mM for D-xylose (60°C, pH 7, wild-type); 25.1 mM for D-xylose (60°C, pH 7, mutant E372G/V379A); 28.7 mM for D-xylose (60°C, pH 7, mutant E372G); 52 mM for D-glucose (60°C, pH 7, mutant E372G/V379A); 89.4 mM for D-xylose (60°C, pH 7, mutant E372G/F163L); 130.8 mM for D-glucose (60°C, pH 7, mutant E372G/F163L); 146.8 mM for D-glucose (60°C, pH 7, wild-type); 171.8 mM for D-glucose (60°C, pH 7, mutant E372G)
kcat: 0.7 s-1 for D-glucose (60°C, pH 7, mutant E372G/F163L); 0.833 s-1 for D-glucose (60°C, pH 7, wild-type); 16.3 s-1 for D-glucose (60°C, pH 7, wild-type); 23.8 s-1 for D-glucose (60°C, pH 7, mutant E372G); 39.9 s-1 for D-glucose (60°C, pH 7, mutant E372G/V379A); 46.6 s-1 for D-xylose (60°C, pH 7, wild-type); 66.9 s-1 for D-glucose (60°C, pH 7, mutant E372G/F163L); 70.8 s-1 for D-xylose (60°C, pH 7, mutant E372G/F163L); 88.7 s-1 for D-glucose (60°C, pH 7, mutant E372G); 257.5 s-1 for D-xylose (60°C, pH 7, mutant E372G/V379A); 258 s-1 for D-xylose (60°C, pH 7, mutant E372G/V379A)
Variants: E372G (broader pH range and nine times higher turnover for D-xylose at 60°C than wild-type); E372G/F163L (broader pH range and nine times higher turnover for D-xylose at 60°C than wild-type); E372G/V379A (broader pH range and nine times higher turnover for D-xylose at 60°C than wild-type)
pH optimum: 7
pH range: 5-10 (mutants E372G/V379A, E372G/F163L and E372G); 5-8 (wild-type)
Temperature optimum: 75 °C (mutants E372G/V379A); 90 °C (wild-type); 95 °C (mutants E372G/F163L and E372G)
Cloning: expression in Escherichia coli HB101
Names used: XI

Chang, C.; Park, B.C.; Lee, D.S.; Suh, S.W. A thermostable xylose isomerase from Thermus thermophilus: biochemical characterization, crystallization, and preliminary X-ray analyses (1998), J. Biochem. Mol. Biol., 31, 600-603.
Organisms: Thermus thermophilus
Substrates and products: D-Xylose <=> D-Xylulose
Temperature optimum: 90 °C
Crystal structure: at room temperature with polyethylene glycol 4000 as precipitant, orthorhombic space group P212121 with a: 73.34 A, b: 144.05 A and c 155.07 A
Cloning: expression in Escherichia coli

Vuolanto, A.; Uotila, S.; Leisola, M.; Visuri, K. Solubility and crystallization of xylose isomerase from Streptomyces rubiginosus (2003), J. Crystal Growth, 257, 403-411.
Organisms: Streptomyces rubiginosus
Substrates and products: D-Xylose <=> D-Xylulose
pI: 3.95
Crystal structure: cooling crystallization from 0.17 M MgSO4 solution
Names used: XI

Cha, J. Contribution of second metal binding site for metal specificity of D-xylose isomerase (1999), J. Microbiol. Biotechnol., 9, 757-763.
Organisms: Streptomyces rubiginosus
Substrates and products: D-Xylose <=> D-Xylulose
Metals and ions: Co2+; Mg2+; Mn2+
Variants: H220S (decreased affinity for Mg2+ and decraesed activity in contrast to wild-type); N185K (decreased affinity for Mg2+ and decraesed activity in contrast to wild-type)

Chang, C.; Park, B.C.; Lee, D.S.; Suh, S.W. Crystal structures of thermostable xylose isomerases from Thermus caldophilus and Thermus thermophilus: Possible structural determinants of thermostability (1999), J. Mol. Biol., 288, 623-634.
Organisms: Thermus caldophilus, Thermus thermophilus
Natural substrates and products: D-Xylose <=> D-Xylulose (first step in xylose metabolism) [Thermus thermophilus, Thermus caldophilus]
Subunits: homotetramer (alpha4, crystallization studies) [Thermus thermophilus, Thermus caldophilus]
Temperature optimum: 90 °C [Thermus thermophilus, Thermus caldophilus]
Crystal structure: ortjorhombic space group P212121 with a: 73.34 A, b: 144.05 A and c: 155.07 A [Thermus thermophilus]; ortjorhombic space group P212121 with a: 84.35 A, b: 123.60 A and c: 140.24 A [Thermus caldophilus]
Names used: TcaXI [Thermus caldophilus]; TthXI [Thermus thermophilus]

Sapunova, L.I.; Parakhnya, E.V.; Kazakevich, I.O.; Lobanok, A.G. Biosynthesis and some properties of the xylose (glucose) isomerases of Streptomyces viridobrunneus GI-97 and Streptomyces sp. 1 and 32 (1999), Microbiology, 68, 270-275.
Organisms: Streptomyces sp. 1, Streptomyces sp. 32, Streptomyces viridobrunneus
Natural substrates and products: D-Xylose <=> D-Xylulose [Streptomyces sp. 1, Streptomyces sp. 32, Streptomyces viridobrunneus]
Substrates and products: D-Glucose <=> D-Fructose [Streptomyces sp. 1, Streptomyces sp. 32, Streptomyces viridobrunneus]; D-Ribose <=> ? [Streptomyces sp. 1, Streptomyces sp. 32, Streptomyces viridobrunneus]; L-Arabinose <=> ? [Streptomyces sp. 1, Streptomyces sp. 32, Streptomyces viridobrunneus]
Metals and ions: Co2+ [Streptomyces viridobrunneus]; Mg2+ [Streptomyces sp. 1, Streptomyces sp. 32, Streptomyces viridobrunneus]; Mn2+ [Streptomyces viridobrunneus]
KM: 33 mM for D-xylose [Streptomyces sp. 1]; 45 mM for D-xylose [Streptomyces sp. 32]; 69 mM for xylose [Streptomyces viridobrunneus]; 178 mM for glucose [Streptomyces viridobrunneus]; 259 mM for D-glucose [Streptomyces sp. 1]; 288 mM for D-glucose [Streptomyces sp. 32]
Thermal stability: Mn2+ and Co2+ increase thermal stability [Streptomyces viridobrunneus]

Cha, J.; Batt, C.A. Lowering the pH optimum of D-xylose isomerase: the effect of mutations of the negatively charged residues (1998), Mol. Cells, 8, 374-382.
Organisms: Streptomyces rubiginosus
Natural substrates and products: D-Xylose <=> D-Xylulose (part of xylose metabolism)
Substrates and products: D-Glucose <=> D-Fructose; D-Xylose <=> D-Xylulose
Metals and ions: Co2+; Mg2+; Mn2+
KM: 160 mM for D-glucose (60°C, pH 7.3, with Co2+, wild-type); 180 mM for D-glucose (60°C, pH 7.3, with Mg2+ and Co2+, mutant D81A and wild-type); 190 mM for D-glucose (60°C, pH 7.3, with Mg2+ and Co2+, mutant D65A); 200 mM for D-glucose (60°C, pH 7.3, with Mg2+ and Co2+, mutant D163N/E167Q); 310 mM for D-glucose (60°C, pH 7.3, with Mg2+ and Co2+, mutants E221A and D56N); 340 mM for D-glucose (60°C, pH 7.3, with Co2+, mutant E221A)
kcat: 0.03-0.55 s-1 for D-glucose (60°C, pH 7.3, with Mg2+ and Co2+, mutant E221A); 0.031-0.51 s-1 for D-glucose (60°C, pH 7.3, with Mg2+ and Co2+, mutant D56N); 0.04-1.97 s-1 for D-glucose (60°C, pH 7.3, with Co2+, mutant E221A); 3-6 s-1 for D-glucose (60°C, pH 7.3, with Mg2+ and Co2+, mutant D163N/E167Q); 3-6 s-1 for D-glucose (60°C, pH 7.3, with Mg2+ and Co2+, mutant D65A); 3-6 s-1 for D-glucose (60°C, pH 7.3, with Mg2+ and Co2+, mutant D81A); 3.02 s-1 for D-glucose (60°C, pH 7.3, with Mg2+ and Co2+, mutant D163N/E167Q); 3.3 s-1 for D-glucose (60°C, pH 7.3, with Co2+, wild-type); 3.3 s-1 for D-glucose (60°C, pH 7.3, with Mg2+ and Co2+, wild-type); 3.37 s-1 for D-glucose (60°C, pH 7.3, with Mg2+ and Co2+, mutant D65A); 3.41 s-1 for D-glucose (60°C, pH 7.3, with Mg2+ and Co2+, mutant D81A); 4.53 s-1 for D-glucose (60°C, pH 7.3, with Co2+, wild-type); 5.27 s-1 for D-glucose (60°C, pH 7.3, with Mg2+ and Co2+, wild-type); 6.99 s-1 for D-glucose (60°C, pH 7.3, with Mg2+ and Co2+, mutant E221A); 7.53 s-1 for D-glucose (60°C, pH 7.3, with Mg2+ and Co2+, mutant D56N); 9.22 s-1 for D-glucose (60°C, pH 7.3, with Co2+, mutant E221A)
Variants: D163N/E167Q (40-60% of wild-type activity, lower pH optimum than wild-type, nearly same tehrmostability as wild-type); D56N (turnover number increased by 30-40% over that ofwild-type at pH 7.3, lower pH optimum than wild-type, nearly same thermostability as wild-type); D65A (40-60% of wild-type activity, lower pH optimum than wild-type, nearly same tehrmostability as wild-type); D81A (40-60% of wild-type activity, lower pH optimum than wild-type, nearly same tehrmostability as wild-type); E221A (turnover number increased by 30-40% over that from wild-type at pH 7.3, lower pH optimum than wild-type, nearly same tehrmostability as wild-type)
pH optimum: 8 (in presence of Co2+, mutant E221A); 8 (in presence of Mg2+ and Co2+, mutants E221A and D56N); 8-8.2 (in presence of Mg2+ and Co2+, mutants D65A and D163N/E167Q); 8.1-8.3 (in presence of Mg2+ and Co2+, mutant D81A); 8.5 (in presence of Mg2+ and Co2+, wild-type); 8.8 (in presence of Co2+, wild-type)
pH range: 7.5-9.5
Cloning: expression in Escherichia coli
Application: synthesis (production of high fructose corn syrup)

Straatsma, J.; Vellenga, K.; Witt, H.G.J.de; Joosten, G.E. Isomerization of glucose to fructose. 2. Optimization of reaction conditions in the production of high fructose syrup by isomerization of glucose catalyzed by a whole cell immobilized glucose isomerase catalyst (1983), Ind. Eng. Chem. Process Des. Dev., 22, 356-361.
Organisms: Actinoplanes missouriensis, Streptomyces phaeochromogenes, Streptomyces rubiginosus, Weizmannia coagulans
Substrates and products: D-Glucose <=> D-Fructose [Weizmannia coagulans, Streptomyces rubiginosus, Actinoplanes missouriensis, Streptomyces phaeochromogenes]
pH range: 7.5-8 [Weizmannia coagulans, Streptomyces rubiginosus, Actinoplanes missouriensis, Streptomyces phaeochromogenes]
Temperature range: 50-60 °C [Weizmannia coagulans, Streptomyces rubiginosus, Actinoplanes missouriensis, Streptomyces phaeochromogenes]
Application: synthesis (production of fructose, which is used as an alternate sugar to sucrose or invert sugar in the food and beverage industries, it is also used in the baking and dairy industry) [Weizmannia coagulans, Streptomyces rubiginosus, Actinoplanes missouriensis, Streptomyces phaeochromogenes]
Names used: Maxazyme [Actinoplanes missouriensis]; Optisweet [Streptomyces rubiginosus]; Sweetase [Streptomyces phaeochromogenes]; Sweetzyme [Weizmannia coagulans]